Pathway: coenzyme A biosynthesis
Organism: Leuconostoc mesenteroides subsp. mesenteroides (strain ATCC 8293 / DSM 20343 / BCRC 11652 / CCM 1803 / JCM 6124 / NCDO 523 / NBRC 100496 / NCIMB 8023 / NCTC 12954 / NRRL B-1118 / 37Y)

Class: Cofactor biosynthesis

Sub-pathway: CoA from (R)-pantothenate
Step 4 of 5: Phosphopantetheine adenylyltransferase, gene coaD (LEUM_1591), UniProt Q03VT9, EC 2.7.7.3
  (R)-4'-phosphopantetheine + ATP + H(+) = 3'-dephospho-CoA + diphosphate [RHEA:19801]
  Cofactors: Mg(2+)
  Location: Cytoplasm
  Function: Reversibly transfers an adenylyl group from ATP to 4'-phosphopantetheine, yielding dephospho-CoA (dPCoA) and pyrophosphate.
  Evidence for the pathway: by sequence model
